MNXR118731: reaction in the MetaNetX namespace

Reaction: cytidine + phosphate = cytidine 2'-phosphate + H2O
Mass and charge balanced.
EC numbers: 3.1.3

The same reaction in each source database:
- MetaCyc RXN-14511: cytidine 2'-monophosphate + H2O => cytidine + phosphate
- Rhea 37351: cytidine 2'-phosphate + H2O = cytidine + phosphate
- ModelSEED rxn41939: H2O + 2'-Cytidylic acid = Phosphate + Cytidine
